Caption: (Top) Each of the MMS toxicity modulating proteins found in the filtered interactome was colored according to its predominant functional theme, as defined by EcoGene or SwissProt. Red circle = DNA repair, replication, and recombination; blue circle = protein synthesis; purple circle = transcription; yellow circle = RNA processing; orange circle = protein stabilization; grey circle = unknown; white circle = other. (Bottom) MMS-toxicity modulating proteins with clustering coefficients greater then zero were determined using MATLAB algorithms and then visualized using Cytoscape. This was done to identify groups of proteins that have the potential to be part of a complex or pathway. RpsT was included due to its connectivity to the sub-network via Pnp and DeaD. Ultimately, the highly clustered sub-network centred on RplA was identified and contained activities involved in protein synthesis and RNA metabolism.
Paper: Systems based mapping demonstrates that recovery from alkylation damage requires DNA repair, RNA processing, and translation associated networks. John P. Rooney, et al. Genomics. ;93(1):42-51. PMC2633870, F3
Pathway figure: Systems based mapping demonstrates that recovery from alkylation damage requires DNA repair, RNA processing, and translation associated networks
